Leucine-Rich Repeat Protein Provides a SHOC2 the RAS Circuit: a Structure-Function Perspective
A Leucine-Rich Repeat Protein Provides a SHOC2 the RAS Circuit: a Structure-Function Perspective. Jason J. Kwon, et al. Mol Cell Biol. 2021 Apr;41(4):e00627-20. PMC8088128, F5

RTK/MAPK signaling circuitry. The receptor tyrosine kinase (RTK)/mitogen-activated protein kinase (MAPK) signaling pathway is represented as a circuit diagram, whereby RTKs are represented as parallel arranged power sources (green batteries) that transmit signal (e.g., electricity) downstream through functionally redundant paralogs, represented as parallel switches. (A) The loss of one paralog (single switch) still permits downstream signaling (MAPK signaling is represented as a lamp). (B) SHOC2 functions as a critical point of passage for RTK signal transduction to the MAPK pathway due to a lack of functionally redundant paralogs. The loss of SHOC2 alone is sufficient to abrogate the activation of the MAPK pathway.

Possible Homo sapiens genes, matched automatically to the figure's text: SHOC2, RAF1, BRAF
